Glycine biosynthesis
Saccharomyces cerevisiae pathway, WikiPathways WP261
Classified as: glycine biosynthetic pathway; classic metabolic pathway

The proteinogenic amino acid glycine can biosynthesized via several different pathways. The main pathway in most organisms is the production of glycine from L-serine via EC 2.1.2.1, glycine hydroxymethyltransferase. Eukaryotic organisms have both a cytosolic enzyme (SHMT2) and a mitochondrial enzyme (SHMT1) (see glycine biosynthesis I). The two isoforms were reported to work in opposite directions depending on the culture conditions.
In a third pathway glycine is formed from glyoxylate, a product of the glyoxylate cycle, by the enzyme EC 2.6.1.44, alanine—glyoxylate transaminase (see glycine biosynthesis III).
And finally, glycine can also be formed from L-threonine by the action of EC 4.1.2.48, low-specificity L-threonine aldolase (see glycine biosynthesis IV).

Description adapted from https://pathway.yeastgenome.org/.

Interactions (the order is not curated; it follows the arrows of the diagram):
1. [Glyoxylate cycle] -> glyoxylate
2. glyoxylate + L-alanine => L-glycine + pyruvate (catalysed by AGX1)
3. L-glycine -> [Serine biosynthesis from glyoxylate]
4. [L-serine biosynthesis 1] -> L-serine
5. L-serine + THF => L-glycine + (5,10-methylene-THF, H₂O) (catalysed by (SHM1, SHM2))
6. L-glycine -> [Glutathione biosynthesis]
7. [Superpathway of L-threonine biosynthesis] -> L-threonine
8. L-threonine => L-glycine + acetaldehyde (catalysed by GLY1)

Genes and proteins (4): AGX1, SHM1, SHM2, GLY1

Metabolites: glyoxylate, L-serine, 5,10-methylene-THF, THF, H₂O, pyruvate, L-glycine, L-threonine, acetaldehyde, L-alanine

Linked pathways: Superpathway of L-threonine biosynthesis; Glyoxylate cycle; Serine biosynthesis from glyoxylate; L-serine biosynthesis 1; Glutathione biosynthesis
References:
- Glycine Biosynthesis 4 YeastPathways. PMID https://pathway.yeastgenome.org/YEAST/NEW-IMAGE?type=PATHWAY&object=GLYSYN-THR-PWY
- Glycine Biosynthesis 1 YeastPathways. PMID https://pathway.yeastgenome.org/YEAST/NEW-IMAGE?type=PATHWAY&object=GLYSYN-PWY
- Glycine Biosynthesis 3 YeastPathways. PMID https://pathway.yeastgenome.org/YEAST/NEW-IMAGE?type=PATHWAY&object=GLYSYN-ALA-PWY
- Schlösser T et al. (2004) Alanine : glyoxylate aminotransferase of Saccharomyces cerevisiae-encoding gene AGX1 and metabolic significance. Yeast. PMID 14745783
- Kastanos EK et al. (1997) Role of mitochondrial and cytoplasmic serine hydroxymethyltransferase isozymes in de novo purine synthesis in Saccharomyces cerevisiae. Biochemistry. PMID 9398220
- Joshi V et al. (2006) Two Arabidopsis threonine aldolases are nonredundant and compete with threonine deaminase for a common substrate pool. Plant Cell. PMID 17172352
- Kataoka M et al. (1997) Purification and characterization of L-allo-threonine aldolase from Aeromonas jandaei DK-39. FEMS Microbiol Lett. PMID 9228760
- Kataoka M et al. (1997) Isolation and characterization of D-threonine aldolase, a pyridoxal-5'-phosphate-dependent enzyme from Arthrobacter sp. DK-38. Eur J Biochem. PMID 9346293
- Liu JQ et al. (1997) The GLY1 gene of Saccharomyces cerevisiae encodes a low-specific L-threonine aldolase that catalyzes cleavage of L-allo-threonine and L-threonine to glycine--expression of the gene in Escherichia coli and purification and characterization of the enzyme. Eur J Biochem. PMID 9151955
- Liu JQ et al. (1998) Gene cloning, nucleotide sequencing, and purification and characterization of the low-specificity L-threonine aldolase from Pseudomonas sp. strain NCIMB 10558. Appl Environ Microbiol. PMID 9464392
- Liu JQ et al. (1998) Gene cloning, biochemical characterization and physiological role of a thermostable low-specificity L-threonine aldolase from Escherichia coli. Eur J Biochem. PMID 9692922
- Monschau N et al. (1997) Identification of Saccharomyces cerevisiae GLY1 as a threonine aldolase: a key enzyme in glycine biosynthesis. FEMS Microbiol Lett. PMID 9163906
- Morris JG (1969) Utilization of L-threnonine by a pseudomonad: a catabolic role for L-threonine aldolase. Biochem J. PMID 5353532
- Yamada H et al. (1970) Crystalline threonine aldolase from Candida humicola. Biochem Biophys Res Commun. PMID 5438301
- Sinclair DA et al. (1995) Genetics of the synthesis of serine from glycine and the utilization of glycine as sole nitrogen source by Saccharomyces cerevisiae. Genetics. PMID 7498764